CYP7A1 (Homo sapiens): relations recorded in KEGG
The pairs below are inferred automatically from reactions and complexes. Any citations are for those, not for the pair itself.

CYP7A1 catalyses a step that follows the step catalysed by LIPA; SOAT1.
CYP7A1 catalyses a step that precedes the step catalysed by SOAT1.